D-glycero-alpha-D-manno-Heptose 1-phosphate (cpd21120) in ModelSEED biochemistry

formula C7H13O10P, charge -2, mass 290.0; SMILES O=P([O-])([O-])O[C@H]1O[C@H]([C@H](O)CO)[C@@H](O)[C@H](O)[C@@H]1O; InChIKey KMEJCSKJXSBBAN-ZUHYCWGWSA-L

Synonyms: 1-O-phosphonato-D-glycero-alpha-D-manno-heptopyranose; D-glycero-D-manno-heptose 1-phosphate; D-Glycero-D-manno-heptose 1-phosphate; D-alpha-D-heptose-1-phosphate; D-glycero-alpha-D-manno-heptopyranose 1-phosphate

KEGG C19880; MetaCyc CPD-12335; ChEBI 61574; BiGG gmhep1p

Formed in:
- H2O + D-glycero-alpha-D-manno-Heptose 1,7-bisphosphate <=> Phosphate + D-glycero-alpha-D-manno-Heptose 1-phosphate (rxn16613, EC 3.1.3.83)
- H2O + D-Glycero-D-manno-heptose 1,7-bisphosphate <=> Phosphate + 2 H+ + D-glycero-alpha-D-manno-Heptose 1-phosphate (rxn30028)
Consumed in:
- GTP + H+ + D-glycero-alpha-D-manno-Heptose 1-phosphate <=> PPi + GDP-D-glycero-alpha-D-manno-heptose (rxn16614, EC 2.7.7.71)